Caption: Adipose tissue requires glycerol-3-phosphate as the initial substrate for triglyceride and glycerophospholipid biosynthesis. Initially, glycerol-3-phosphate is acylated using fatty acyl coenzyme A (FA-CoA) at the sn-1 position by the class of enzymes called glycerol-3-phosphate acyltransferases (GPATs), and forms 1-acylglycerol-3-phosphate or lysophosphatidic acid (LPA). Further acylation of LPA at the sn-2 position by the enzymes called 1-acylglycerol-3-phosphate acyltransferases (AGPATs or LPAATs) results in formation of phosphatidic acid (PA). Phosphatidic acid phosphatases then remove the phosphate group from PA to produce diacylglycerol (DAG). Further acylation of DAG at the sn-3 position by the enzymes called diacylglycerol acyltransferases (DGATs) finally produces triacylglycerol (TG). The synthesis of glycerophospholipids uses the intermediates, PA and DAG. Phosphatidylinositol and cardiolipin can be formed from PA, whereas, phosphatidylcholine, phosphatidylethanolamine and phosphatidylserine can be synthesized from DAG.
Paper: Lipodystrophies: Disorders of adipose tissue biology. Abhimanyu Garg, et al. Biochim Biophys Acta. ;1791(6):507-513. PMC2693450, F2
Pathway figure: Lipodystrophies: Disorders of adipose tissue biology
